RHEA:40355: 1,2-di-(9Z,12Z-octadecadienoyl)-sn-glycerol + ATP = 1,2-di-(9Z,12Z-octadecadienoyl)-sn-glycero-3-phosphate + ADP + H(+)

Participants:
- 1,2-di-(9Z,12Z-octadecadienoyl)-sn-glycerol [1,2-dilinoleoyl-sn-glycerol]: CHEBI:77127; formula C39H68O5, charge 0; SMILES CCCCC/C=C\C/C=C\CCCCCCCC(=O)OC[C@H](CO)OC(=O)CCCCCCC/C=C\C/C=C\CCCCC
- ATP [ATP(4−)]: CHEBI:30616; formula C10H12N5O13P3, charge -4; SMILES Nc1ncnc2c1ncn2[C@@H]1O[C@H](COP(=O)([O-])OP(=O)([O-])OP(=O)([O-])[O-])[C@@H](O)[C@H]1O
- 1,2-di-(9Z,12Z-octadecadienoyl)-sn-glycero-3-phosphate [1,2-dilinoleoyl-sn-glycero-3-phosphate(2−)]: CHEBI:77128; formula C39H67O8P, charge -2; SMILES CCCCC/C=C\C/C=C\CCCCCCCC(=O)OC[C@H](COP(=O)([O-])[O-])OC(=O)CCCCCCC/C=C\C/C=C\CCCCC
- ADP [ADP(3−)]: CHEBI:456216; formula C10H12N5O10P2, charge -3; SMILES Nc1ncnc2c1ncn2[C@@H]1O[C@H](COP(=O)([O-])OP(=O)([O-])[O-])[C@@H](O)[C@H]1O
- H(+) [hydron]: CHEBI:15378; formula H, charge 1; SMILES [H+]
Reaction SMILES (left to right): CCCCC/C=C\C/C=C\CCCCCCCC(=O)OC[C@H](CO)OC(=O)CCCCCCC/C=C\C/C=C\CCCCC.NC1=NC=NC2=C1N=CN2[C@@H]1O[C@H](COP(=O)([O-])OP(=O)([O-])OP(=O)([O-])[O-])[C@@H](O)[C@H]1O>>CCCCC/C=C\C/C=C\CCCCCCCC(=O)OC[C@H](COP(=O)([O-])[O-])OC(=O)CCCCCCC/C=C\C/C=C\CCCCC.NC1=NC=NC2=C1N=CN2[C@@H]1O[C@H](COP(=O)([O-])OP(=O)([O-])[O-])[C@@H](O)[C@H]1O.[H+]
Status: approved, chemically balanced.

Enzymes curated in Swiss-Prot (2 proteins, 2 organisms):
- Homo sapiens (Human): DGKE, Diacylglycerol kinase epsilon (P52429; physiological direction left-to-right; experimental; PMID:22108654)
- Mus musculus (Mouse): Dgke, Diacylglycerol kinase epsilon (Q9R1C6; physiological direction left-to-right; by similarity)

Literature: PMID:22108654
